AATF: pathway-derived functional interactions
Reactome functional interaction network. Organism: Homo sapiens.

AATF is functionally linked, without direction, to [same complex, shared input] E2F1, E2F2, E2F3, MAGED1, NGF, NGFR, RB1, TFDP1.
AATF is functionally linked, without direction, to [shared input] HDAC1.